D-ribose 5-phosphate biosynthesis in Methanosarcina acetivorans (strain ATCC 35395 / DSM 2834 / JCM 12185 / C2A)

Class: Carbohydrate biosynthesis

Member: Bifunctional enzyme Fae/Hps, gene fae-hps (MA_4608), UniProt Q8THA9, EC 4.2.1.147, 4.1.2.43
  5,6,7,8-tetrahydromethanopterin + formaldehyde = 5,10-methylenetetrahydromethanopterin + H2O [RHEA:24678]
  D-ribulose 5-phosphate + formaldehyde = D-arabino-hex-3-ulose 6-phosphate [RHEA:25201]
  Function: Catalyzes the condensation of formaldehyde with tetrahydromethanopterin (H(4)MPT) to 5,10-methylenetetrahydromethanopterin.
  Function: Catalyzes the reversible formation of ribulose-5-phosphate and formaldehyde from 3-hexulose-6-phosphate.
  Evidence for the pathway: by sequence model
